MNXR152900: N-Acetyl-D-glucosamine(anhydrous)N-Acetylmuramyl-tetrapeptide L,D-carboxypeptidase (periplasmic)

Reaction: D-alanine (MNXM1105731) + N-Acetyl-D-glucosamine(anhydrous)N-Acetylmuramyl-tripeptide (MNXM63489) = an N-acetyl-D-glucosamine-(anhydrous)-N-acetylmuramoyl-tetrapeptide (MNXM739016) + H2O (WATER)
Not balanced or not checked.
Compounds:
- D-alanine (MNXM1105731; chebi:57416), C3H7NO2, charge 0, SMILES C[C@@H]([NH3+])C(=O)[O-]
- N-Acetyl-D-glucosamine(anhydrous)N-Acetylmuramyl-tripeptide (MNXM63489; biggM:anhgm3p), C34H52N6O19, charge -2, SMILES CC(=O)NC1=COC(CO)C(OC2OC(CO)C(O)C(O)C2NC(C)=O)C1OC(C)C(=O)NC(C)C(=O)NC(CCC(=O)[O-])C(=O)NC(CCCC([NH3+])C(=O)[O-])C(=O)[O-]
- an N-acetyl-D-glucosamine-(anhydrous)-N-acetylmuramoyl-tetrapeptide (MNXM739016; metacycM:CPD0-2292), C36H57N7O18*, charge -1, SMILES [*]C([NH3+])CCC[C@H](NC(=O)CC[C@@H](NC(=O)[C@H](C)NC(=O)[C@@H](C)O[C@H]1[C@H](O[C@@H]2O[C@H](CO)[C@@H](O)[C@H](O)[C@H]2NC(C)=O)C2COC(O2)[C@@H]1NC(C)=O)C(=O)[O-])C(=O)N[C@H](C)C(=O)[O-]
- H2O (WATER; mnx:WATER), H2O, charge 0, SMILES [H]O[H]

The same reaction in each source database:
- ModelSEED rxn08077 (N-Acetyl-D-glucosamine(anhydrous)N-Acetylmuramyl-tetrapeptide L,D-carboxypeptidase (periplasmic); AGM4PCPpp; N-Acetyl-D-glucosamine(anhydrous)N-Acetylmuramyl-tetrapeptide L,D-carboxypeptidase): H2O + N-Acetyl-D-glucosamine(anhydrous)N-Acetylmuramyl-tetrapeptide = D-Alanine + N-Acetyl-D-glucosamine(anhydrous)N-Acetylmuramyl-tripeptide
- ModelSEED rxn39045 (N-Acetyl-D-glucosamine(anhydrous)N-Acetylmuramyl-tetrapeptide L,D-carboxypeptidase; AGM4PCP): H2O + N-Acetyl-D-glucosamine(anhydrous)N-Acetylmuramyl-tetrapeptide = D-Alanine + N-Acetyl-D-glucosamine(anhydrous)N-Acetylmuramyl-tripeptide
